# Zinc sulfide (USP)
KEGG drug D09034

Properties
* Formula: ZnS
* Exact mass: 95.9012
* Mol weight: 97.45

Efficacy
* Diagnostic aid

Cross-references
* CAS: 1314-98-3
* PubChem: 96025717
* NIKKAJI: J44.264J
